Organism: Mus musculus
Source: CORUM 5.0

Subunits:
Dnm1
Src
Syn1

Complex: Src-dynamin-synapsin complex